One subsystem of Published model iMP429_fixed, a genome-scale metabolic model of an organism that the file does not name: 5 reactions and 4 genes.
The model file names no subsystems; reactions are grouped by the subsystem or pathway that their identifiers have in BiGG, VMH, KEGG or MetaCyc, so a group may be only a fragment of its pathway.

1. Glucose 6 phosphate isomerase, EC 5.1.3.15, 5.3.1.9
   D-Glucose 6-phosphate ⇌ beta-D-glucose 6-phosphate  (cytosol)
   Genes: stu0194

2. ribose 5 phosphate isomerase, EC 5.3.1.6
   alpha-D-Ribose 5-phosphate ⇌ D-Ribulose 5-phosphate  (cytosol)
   Genes: stu1121

3. ribulose 5 phosphate 3 epimerase, EC 5.1.3.1
   D-Ribulose 5-phosphate ⇌ D-Xylulose 5-phosphate  (cytosol)
   Genes: stu1797

4. transketolase, EC 2.2.1.1
   alpha-D-Ribose 5-phosphate + D-Xylulose 5-phosphate ⇌ Glyceraldehyde 3-phosphate + Sedoheptulose 7-phosphate  (cytosol)
   Genes: stu0312

5. transketolase, EC 2.2.1.1
   D-Erythrose 4-phosphate + D-Xylulose 5-phosphate ⇌ D-Fructose 6-phosphate + Glyceraldehyde 3-phosphate  (cytosol)
   Genes: stu0312

Subsystem: Pentose phosphate pathway